MNXR185223: reaction in the MetaNetX namespace

Reaction: 10-deoxymethymycin (MNXM1363803) + 2 H(+) (MNXM1) + 2 Reduced-ferredoxins (MNXM681091) + O2 (MNXM735438) = neomethymycin (MNXM1364049) + 2 Oxidized-ferredoxins (MNXM588581) + H2O (WATER)
Mass and charge balanced.

The same reaction in each source database:
- ModelSEED rxn43547: O2 + 2 H+ + YC-17 + 2 Reduced-ferredoxins = H2O + Neomethymycin + 2 Oxidized-ferredoxins
